Regulon: IscR regulon
Organism: Clostridium scindens ATCC 35704
Source: RegPrecise 3
Regulator type: Transcription factor
Regulation mode: repressor
Size: 4 genes in 1 operons
Method: comparative genomics reconstruction; positions are relative to the first gene's start codon
Biological process: Iron-sulfur cluster biogenesis
Effector: Iron-sulfur cluster redox state
Regulator family: Rrf2
Regulator locus tag: CLOSCI_01399
Regulog: IscR - Clostridia-3

Regulated operons:
- iscR-iscS-iscU-trmU. Site: AGAAATCCTAGCAAATTGCTAGGAATTAA at 18 (score 5.7). Genes: iscR (CLOSCI_01399): Iron-sulfur cluster assembly transcription factor IscR; iscS (CLOSCI_01400): Cysteine desulfurase (EC 2.8.1.7); iscU (CLOSCI_01401): Iron-sulfur cluster assembly scaffold protein IscU/NifU-like; trmU (CLOSCI_01402): tRNA (5-methylaminomethyl-2-thiouridylate)-methyltransferase (EC 2.1.1.61).
